Pathway figure: Gene Therapy for Acute Respiratory Distress Syndrome
Paper: Gene Therapy for Acute Respiratory Distress Syndrome. Jing Liu, et al. Front Physiol. 2021;12:786255. PMC8801611, F2
Automatic matches of the figure's words to Homo sapiens gene names (unchecked): CDC42, CDC42BPA, PPP1R12A, B3GNT2, MYLK, MYLK2, MYLK3, MLC1, ACTA1, ACTA2, ACTB, ACTC1, ACTG1, ACTG2

Caption: MRCKα signaling pathway is involved in epithelial intercellular junction regulation. MRCKα is activated (solid green arrow) by cdc42, a Rho family of small GTPases. The MRCKα kinase activates myosin light chain (MLC) either by directly phosphorylating/activating (green arrow) myosin light chain kinase (MLCK) or by inactivating (red arrow) myosin phosphatase target subunit 1 (MYPT1), which dephosphorylates/inactivates (red arrow) MLC. The two consecutive negative activities (red arrows) result in the indirect activation of MLC by reducing MLC dephosphorylation/inactivation. These events regulate multiple cellular functions such as actin-myosin contraction, which is involved in epithelial junction regulation. In addition, our previous data indicate that overexpression of β1- Na+, K+-ATPase increases activation/phosphorylation of MLC ().
